A compound

[Properties]
  Formula: HPO4R2

[Reactions]
  Aryl dialkyl phosphate + H2O <=> this compound + Phenol (R03979, EC 3.1.8.1)

The compound described above: Dialkyl phosphate
KEGG compound C02534

[Comment]
  Generic compound in reaction hierarchy

[Cross-references]
  PubChem: 5541
